A compound

[Properties]
  Formula: C6Cl5NO2
  Exact mass: 292.8372
  Mol weight: 295.33

[Classification]
  Pesticides > Pesticides > Fungicides > Organochlorine fungicides

Name of this compound: Quintozene
KEGG compound C14338
Also called: Pentachloronitrobenzene; PCNB

[Cross-references]
  CAS: 82-68-8
  PubChem: 17395338
  NIKKAJI: J3.869E
